A human gene variant entry

[Variations]
  mutations; OmimVar: 139350

[Networks]
  Cornified envelope formation (nt06545)

[Diseases]
  Bullous congenital ichthyosiform erythroderma (BCIE) (H00691)
  Ichthyosis hystrix (H00707)
  Striate palmoplantar keratoderma (H00717)
  Epidermolytic palmoplantar keratoderma (H00722)
  Annular epidermolytic ichthyosis (H02265)

The variant described above: KRT1 mutation
KEGG variant 3848v1, Homo sapiens
Type: Loss of function
Gene: KRT1  keratin, type II cytoskeletal 1

[References]
  Rothnagel JA et al. Mutations in the rod domains of keratins 1 and 10 in epidermolytic hyperkeratosis. Science 257:1128-30 (1992) PMID:1380725
  Terron-Kwiatkowski A et al. Two cases of primarily palmoplantar keratoderma associated with novel mutations in keratin 1. J Invest Dermatol 119:966-71 (2002) doi:10.1046/j.1523-1747.2002.00186.x
  Ishida-Yamamoto A et al. In vivo studies of mutant keratin 1 in ichthyosis hystrix Curth-Macklin. J Invest Dermatol 120:498-500 (2003) doi:10.1046/j.1523-1747.2003.12064.x
